Regulon: GalR regulon
Species: Bifidobacterium dentium Bd1
Database: RegPrecise 3
Biological process: Galactose utilization
Regulator family: DeoR
Regulator locus tag: BDP_1796
Regulog: GalR - Bifidobacteriaceae
Regulator type: Transcription factor
Size: 4 genes in 2 operons
Method: comparative genomics reconstruction; positions are relative to the first gene's start codon

Regulated operons:
Operon galE1
  Site: ATGTGCG-(3)-ATGTTCA at -144 (score 7.6)
  galE1 (BDP_0531): UDP-glucose 4-epimerase (EC 5.1.3.2)
Operon galR-galT1-galK
  Sites: GCGTGCG-(3)-TTGTGCG at -111 (score 7); GTGTGCG-(3)-ATGTTCG at -18 (score 7.7)
  galR (BDP_1796): Transcriptional regulator of galactose metabolism, DeoR family
  galT1 (BDP_1795): Galactose-1-phosphate uridylyltransferase (EC 2.7.7.10)
  galK (BDP_1794): Galactokinase (EC 2.7.1.6)
